L-leucine biosynthesis in Listeria welshimeri serovar 6b (strain ATCC 35897 / DSM 20650 / CCUG 15529 / CIP 8149 / NCTC 11857 / SLCC 5334 / V8)

Class: Amino-acid biosynthesis

Sub-pathway: L-leucine from 3-methyl-2-oxobutanoate
Step 1 of 4: 2-isopropylmalate synthase, gene leuA (lwe2006), UniProt A0AK92, EC 2.3.3.13
  3-methyl-2-oxobutanoate + acetyl-CoA + H2O = (2S)-2-isopropylmalate + CoA + H(+) [RHEA:21524]
  Cofactors: Mn(2+)
  Location: Cytoplasm
  Evidence for the pathway: by sequence model
Step 2 of 4: 3-isopropylmalate dehydratase large subunit, gene leuC (lwe2008), UniProt A0AK94, EC 4.2.1.33
  (2R,3S)-3-isopropylmalate = (2S)-2-isopropylmalate [RHEA:32287]
  Cofactors: [4Fe-4S] cluster
  Evidence for the pathway: by sequence model
Step 2 of 4: 3-isopropylmalate dehydratase small subunit, gene leuD (lwe2009), UniProt A0AK95, EC 4.2.1.33
  (2R,3S)-3-isopropylmalate = (2S)-2-isopropylmalate [RHEA:32287]
  Evidence for the pathway: by sequence model
